MNXR162441: reaction in the MetaNetX namespace

Reaction: 2-deoxy-alpha-D-ribose 1-phosphate = 2-deoxy-alpha-D-ribose 1-phosphate
Not balanced or not checked.

The same reaction in each source database:
- BiGG R1PI: 2-deoxy-alpha-D-ribose 1-phosphate = 2-Deoxy-D-ribose 1-phosphate + 2 H+
